Reaction: GDP + Fucosyl galactosylgloboside (homo sapiens) = Galactosylgloboside (homo sapiens) + GDP-L-fucose
Not balanced or not checked.
Compounds:
- GDP (MNXM1103285; chebi:58189), C10H12N5O11P2, charge -3, SMILES NC1=NC2=C(N=CN2[C@@H]2O[C@H](COP(=O)([O-])OP(=O)([O-])[O-])[C@@H](O)[C@H]2O)C(=O)N1
- Fucosyl galactosylgloboside (homo sapiens) (MNXM8618; biggM:fucgalgbside_hs)
- Galactosylgloboside (homo sapiens) (MNXM1104503; biggM:galgbside_hs), C51H89N2O28*, charge 0, SMILES [*]C(=O)N[C@@H](CO[C@@H]1O[C@H](CO)[C@@H](O[C@@H]2O[C@H](CO)[C@H](O[C@H]3O[C@H](CO)[C@H](O)[C@H](O[C@@H]4O[C@H](CO)[C@H](O)[C@H](O[C@@H]5O[C@H](CO)[C@H](O)[C@H](O)[C@H]5O)[C@H]4NC(C)=O)[C@H]3O)[C@H](O)[C@H]2O)[C@H](O)[C@H]1O)[C@H](O)/C=C/CCCCCCCCCCCCC
- GDP-L-fucose (MNXM1364175; chebi:17009), C16H25N5O15P2, charge 0, SMILES C[C@@H]1OC(OP(=O)(O)OP(=O)(O)OC[C@H]2O[C@@H](N3C=NC4=C3N=C(N)NC4=O)[C@H](O)[C@@H]2O)[C@@H](O)[C@H](O)[C@@H]1O

The same reaction in each source database:
- BiGG: GDP C10H12N5O11P2 + H+ + Fucosyl galactosylgloboside (homo sapiens) = Galactosylgloboside (homo sapiens) + GDP-L-fucose

Names: Galactoside 2-alpha-L-fucosyltransferase 1

Source identifiers: BiGG FUT11g
MetaNetX MNXR99719
